Dehydroepiandrosterone Sulfate
organism not stated, Comparative Toxicogenomics Database, MeSH D019314

Interactions in context:
- STS protein results in increased metabolism of Dehydroepiandrosterone Sulfate (PMID 11600235)
